Qiangjing Tablets Regulate Apoptosis and Oxidative Stress via Keap/Nrf2 Pathway to Improve the Reproductive Function in Asthenospermia Rats
Qiangjing Tablets Regulate Apoptosis and Oxidative Stress via Keap/Nrf2 Pathway to Improve the Reproductive Function in Asthenospermia Rats. Guangsen Li, et al. Front Pharmacol. 2021;12:714892. PMC8450340, F8

Mechanism of Nrf2/ARE pathway. The Nrf2/ARE pathway is an intrinsic mechanism of resistance to oxidative stress. In the pathological inflammatory process, immune cells are first waked. These cells are then recruited to the injury site and produce ROS to destroy the testis. Neh4 and Neh5, a part of functional domains of Nrf2, mutual effect with nuclear cofactor RAC3/AIB1/SRC-3 can result in expression intensity of Nrf2-targeted ARE gene. When oxidative stress occurs, ROS respond to cysteines on Keap1 to induce a conformational change in the release of Nrf2, thereby eliminating its degradation. As a consequence, Keap1-assisted Cullin3/Rbx1-dependent polyubiquitination of Nrf2 is interdicted, and Nrf2 is released and quickly relocated into the nucleus. Once entering the nucleus, Nrf2 is engaged in heterodimerization with minor MAF or JUN proteins and their complexes combine with the ARE. HO-1 is the derivable isomer and limiting velocity enzymes. Nrf2 upregulats mRNA and protein expression through induction of HO-1 gene. Nrf2, Nuclear factor erythroid 2-related factor 2; Keap1, Kelch-like ECH-associated protein 1; ARE, antioxidant response element; MAF, musculoaponeurotic fibrosarcoma; RAC3, receptor-associated coactivator 3; SRC-3, steroid receptor coactivator-3; Neh5, Nrf2-ECH homology 5; Neh4, Nrf2-ECH homology 4; ROS, reactive oxygen species; Rbx1, RING-box protein 1; HO-1, heme oxygenase-1.

Possible Homo sapiens genes, matched automatically to the figure's text: KEAP1, RBX1, JUN, MAF
Possible Mus musculus genes, matched automatically to the figure's text: Keap1, 106821731, Rbx1, Cul3, Jun, Maf
